9alpha-mitosane core (cpd47874) in ModelSEED biochemistry

formula C13H16N2O5, charge 0, mass 280.28; SMILES [NH3+][C@H]1CN2c3cc(C(=O)[O-])cc(O)c3[C@H](CO)C2[C@@H]1O; InChIKey NGLOHHUMABKRDH-FMBBAJRWSA-N

MetaCyc CPD-21969

Formed in:
- H2O + (4S,6S,7R,8S)-7,10-dihydroxy-8-(hydroxymethyl)-2,5-diazatricyclo[7.4.0.04,6]trideca-1(9),10,12-triene-12-carboxy-[acp] <=> ACP + 9alpha-mitosane core (rxn57601)
Consumed in:
- Carbamoylphosphate + 9alpha-mitosane core => Phosphate + carbamoylated 9alpha-mitosane core (rxn59916)